Pathway: glycogen biosynthesis
Organism: Bacillus cereus (strain ZK / E33L)

Class: Glycan biosynthesis

Member: Glycogen synthase, gene glgA (BCE33L4618), UniProt Q632H4, EC 2.4.1.21
  [(1->4)-alpha-D-glucosyl](n) + ADP-alpha-D-glucose = [(1->4)-alpha-D-glucosyl](n+1) + ADP + H(+) [RHEA:18189]
  Function: Synthesizes alpha-1,4-glucan chains using ADP-glucose.
  Evidence for the pathway: by sequence model
Member: 1,4-alpha-glucan branching enzyme GlgB, gene glgB (BCE33L4621), UniProt Q632H1, EC 2.4.1.18
  Transfers a segment of a (1->4)-alpha-D-glucan chain to a primary hydroxy group in a similar glucan chain.
  Evidence for the pathway: by sequence model
Member: Glucose-1-phosphate adenylyltransferase, gene glgC (BCE33L4620), UniProt Q632H2, EC 2.7.7.27
  alpha-D-glucose 1-phosphate + ATP + H(+) = ADP-alpha-D-glucose + diphosphate [RHEA:12120]
  Evidence for the pathway: by sequence model
